# Elamipretide hydrochloride (USAN)
KEGG drug D11542
Also called: Forzinity (TN)

[Properties]
  Formula: C32H49N9O5. 3HCl
  Exact mass: 747.3157
  Mol weight: 749.17

[Efficacy]
  Mitochondrial protective

[Diseases]
  Barth syndrome

[Targets]
  Citochondrial cardiolipin

[Classification]
  New drug approvals in the USA [br08319.html] > New molecular entities and new therapeutic biological products
  New drug approvals in the USA, Europe and Japan [br08328.html] > Approval dates by FDA, EMA and PMDA

[Comment]
  Mitochondrial protective agent to improve cell viability
  Chemical structure group: DG03046

[Cross-references]
  CAS: 2244098-12-0
  PubChem: 384585518
